# KIF4A
Type: protein
Organism: Homo sapiens
Identifier: O95239
Protein name: Chromosome-associated kinesin KIF4A

Curated causal relations that act on it:
1. AURKA (Aurora kinase A) up-regulates the activity of KIF4A by phosphorylation at Thr799 (PPKLRRRtFSLTEVR).
  Evidence (PMID 31881080; in vitro): We show that Aurora A phosphorylates the condensin I-dependent pool of KIF4A and thus actively promotes chromosome congression from the spindle poles to the metaphase plate. In vitro kinase assays showed that recombinant KIF4A can be phosphorylated by Aurora A and that this activity is inhibited by the specific Aurora A inhibitor MLN8537 (Fig. 7 C).
2. AURKB (Aurora kinase B) up-regulates the activity of KIF4A by phosphorylation at Thr799 (PPKLRRRtFSLTEVR).
  Evidence (PMID 28992084; in vitro): Using in vitro kinase assays, we found that active AMPK and Aurora B phosphorylated KIF4A at Ser801 and Thr799 respectively in a time-dependent manner (Figure 5D). KIF4A is phosphoregulated by AMPK and Aurora B. Although AMPK phosphorylation increased the ATPase activity of KIF4A, Aurora B phosphorylation resulted in a stronger increase (Figure 5I), which might be consistent with the more powerful kinase function of Aurora B during mitosis.
3. CDK1 (Cyclin-dependent kinase 1) up-regulates the activity of KIF4A by phosphorylation at Thr1161 (FFNPVCAtPNSKILK).
  Evidence (PMID 29771379; Homo sapiens): Identification of Cdk phosphorylation of Kif4A at T1161 in early mitosis. We show that Cdk phosphorylation of Kif4A licenses its chromosome localization.
4. CyclinB/CDK1 (complex: CDK1, CCNB1) up-regulates the activity of KIF4A by phosphorylation at Thr1161 (FFNPVCAtPNSKILK).
  Evidence (PMID 29771379; in vitro): Kif4A T1161 was phosphorylated by Cdk1/Cyclin B1 in vitro. We show that Cdk phosphorylation of Kif4A licenses its chromosome localization.
5. PRKAA1 (5'-AMP-activated protein kinase catalytic subunit alpha-1) up-regulates the activity of KIF4A by phosphorylation at Ser801 (KLRRRTFsLTEVRGQ).
  Evidence (PMID 28992084; in vitro): We found that the strong direct substrate KIF4A is phosphorylated by AMPK at Ser801.Using in vitro kinase assays, we found that active AMPK and Aurora B phosphorylated KIF4A at Ser801 and Thr799 respectively in a time-dependent manner (Figure 5D). KIF4A is phosphoregulated by AMPK and Aurora B. Although AMPK phosphorylation increased the ATPase activity of KIF4A, Aurora B phosphorylation resulted in a stronger increase (Figure 5I), which might be consistent with the more powerful kinase function of Aurora B during mitosis.
6. PLK1 (Serine/threonine-protein kinase PLK1) down-regulates the activity of KIF4A by phosphorylation.
  Evidence (PMID 28817632; Homo sapiens): Moreover, phosphorylation of KIF4 and condensin I by Aurora B and polo like kinase 1 (Plk1) is important for KIF4 and condensin I localization to the chromosome. These results suggest that Plk1 negatively regulates the loading of both KIF4 and condensin to the chromosome.
7. APC-c (complex: CDC27, CDC16, CDC26, ANAPC13, ANAPC1, ANAPC11, CDC23, ANAPC7, ANAPC5, ANAPC4, ANAPC2, ANAPC10) destabilizes KIF4A by ubiquitination.
  Evidence (PMID 24510915; in vitro): Biochemical studies on the kinesins confirmed KIFC1, KIF18A, KIF2C, and KIF4A as APC/C substrates. Furthermore, we showed that the APC/CCDH1-dependent degradation of KIFC1 regulates the bipolar spindle formation and proper cell division. Our in vitro degradation assays showed a time-dependent degradation for four of the five potential substrates tested: KIF18A, KIF2C, KIFC1 and KIF4A were readily degraded in vitro, however remained stable in the presence of either APC/C inhibitor (Fig(Fig4A4A and Supplementary Fig S3A).